Reaction: H2O + Sphingosyl-phosphocholine <-> Choline + Sphingosine 1-phosphate (SABIO-RK)

Homo sapiens: alkylglycerophosphoethanolamine phosphodiesterase (EC 3.1.4.39), ENPP2 (Q13822). Source: Autotaxin hydrolyzes sphingosylphosphorylcholine to produce the regulator of migration, sphingosine-1-phosphate (PMID 14500380).
  - H2O + Sphingosyl-phosphocholine => Sphingosine 1-phosphate + Choline; rate law Michaelis-Menten; recombinant; 37 °C; Vmax 0.0001017 ± 1.167e-05 mol s^-1 g^-1, Km(Sphingosyl-phosphocholine) 0.00023 ± 7e-05 M, concentration(Sphingosyl-phosphocholine) 0 to 0.001 M